cs (ZFIN:ZDB-GENE-030131-1058)
GO-CAM causal activity model. Organism: Danio rerio.

Annotated activities:
- cs acts causally upstream of or within response to activity [PMID 16990399]